Organism: Homo sapiens
Location: Cytoplasm
General function: Involved in guanyl-nucleotide exchange factor activity
Specific function: Potential guanine nucleotide exchange factor (GEF). GEF proteins activate some small GTPases by exchanging bound GDP for free GTP. Its interaction with presenilin proteins as well as its ability to stimulate Tau/MAPT phosphorylation suggest that it may be involved in Alzheimer disease. Ectopic expression in nerve cells decreases the secretion of beta-amyloid APBA1 protein and lowers the rate of cell-substratum adhesion, suggesting that it may affect the function of some small GTPase involved in the regulation of actin cytoskeleton or cell adhesion receptors
Domains: SH3_2 (PF07653), Ded_cyto (PF06920)

Associated metabolites:
Guanosine triphosphate; Guanosine diphosphate; Guanosine monophosphate

Gene Ontology:
Function: gtpase binding; enzyme binding; guanyl-nucleotide exchange factor activity; gtpase regulator activity; nucleoside-triphosphatase regulator activity; gtp binding; guanyl ribonucleotide binding; guanyl nucleotide binding; enzyme regulator activity; purine nucleotide binding; protein binding; nucleotide binding; binding

References:
PMID 9205841, PMID 12432077, PMID 10854253, PMID 14569117, PMID 11696419

Protein: Dedicator of cytokinesis protein 3 (gene DOCK3, UniProt Q8IZD9, HMDBP08354, locus 3p21.2); also called Modifier of cell adhesion, PBP, Presenilin-binding protein